diazoxon
Mus musculus, Comparative Toxicogenomics Database, MeSH C000912

Diazoxon results in decreased activity of protein:
- Ache (PMID 16978018)
- Cnr1 (PMID 12243867)
- Nceh1 (PMID 16449251)

Interactions in context:
- diazoxon inhibits the reaction [CP 55244 binds to CNR1 protein] (PMID 12243867)
- PON1 affects the susceptibility to [diazoxon co-treated with malaoxon] (PMID 19371602)
- PON1 gene mutant form results in increased susceptibility to diazoxon (PMID 11022865)
